norspermidine biosynthesis (MetaCyc pathway; reactions matched in BKMS-react)

1. L-2,4-diaminobutanoate + 2-oxoglutarate = L-aspartate 4-semialdehyde + L-glutamate
   enzyme: diaminobutyrate-pyruvate transaminase (EC 2.6.1.46); diaminobutyrate-2-oxoglutarate transaminase (EC 2.6.1.76); diaminobutyrate decarboxylase (EC 4.1.1.86)
   note: Ectoine biosynthesis reaction step1, EctB; natural substrates
   ids: KEGG R06977; MetaCyc R101-RXN; SABIO-RK 7483; BRENDA BR29484
2. L-2,4-diaminobutanoate = propane-1,3-diamine + CO2
   enzyme: ornithine decarboxylase (EC 4.1.1.17) [Homo sapiens ODC1; Mus musculus Odc1; Saccharomyces cerevisiae S288C SPE1; Escherichia coli K-12 speC, speF]; lysine decarboxylase (EC 4.1.1.18) [Escherichia coli K-12 ldcC, cadA]; diaminobutyrate decarboxylase (EC 4.1.1.86)
   note: natural substrates
   ids: KEGG R07650; MetaCyc 4.1.1.86-RXN; SABIO-RK 15693; BRENDA BR48691,BS453453
3. ATP + L-aspartate = ADP + 4-phospho-L-aspartate
   enzyme: aspartate kinase (EC 2.7.2.4) [Saccharomyces cerevisiae S288C HOM3; Escherichia coli K-12 thrA, metL, lysC; Arabidopsis thaliana AK1, AK2, AK3, AKHSDH1, AKHSDH2; Bacillus subtilis subsp. subtilis str. 168 dapG, lysC, yclM]
   note: natural substrates
   ids: KEGG R00480; MetaCyc ASPARTATEKIN-RXN; SABIO-RK 912; BRENDA BR47827
4. L-aspartic 4-semialdehyde + 1,3-diaminopropane + NADPH + H+ = carboxynorspermidine + NADP+ + H2O
   enzyme: carboxynorspermidine dehydrogenase (EC 1.4.1.B4); carboxynorspermidine synthase (EC 1.5.1.43)
   note: natural substrates
   ids: KEGG R09080; MetaCyc RXN-11565; SABIO-RK 14726; BRENDA BR49680
5. L-aspartate 4-semialdehyde + phosphate + NADP+ = L-4-aspartyl phosphate + NADPH + H+
   enzyme: aspartate-semialdehyde dehydrogenase (EC 1.2.1.11) [Saccharomyces cerevisiae S288C HOM2; Escherichia coli K-12 asd; Bacillus subtilis subsp. subtilis str. 168 asd]
   note: natural substrates
   ids: KEGG R02291; MetaCyc ASPARTATE-SEMIALDEHYDE-DEHYDROGENASE-RXN; SABIO-RK 2255; BRENDA BR36772
6. carboxynorspermidine = bis(3-aminopropyl)amine + CO2
   enzyme: carboxynorspermidine decarboxylase (EC 4.1.1.96)
   note: natural substrates
   ids: KEGG R09082; MetaCyc RXN-9380; SABIO-RK 15691; BRENDA BR50201
Gene names in square brackets are Swiss-Prot proteins with that EC number.